Signed pathway graph from NCI-PID. Organism: Homo sapiens.

T-DHT activates or gives rise to (+) PI3K; PLC; FAK; GNRH1
T-DHT inhibits (-) MAPK1; AKT1
PLC activates or gives rise to (+) DAG
PI3K activates or gives rise to (+) RAC1-CDC42/GTP
GTP activates or gives rise to (+) HRAS/GTP; GDP; RAC1-CDC42/GTP
GNB1/GNG2 is a complex of GTP, Gi family/GNB1/GNG2/GDP
HRAS/GDP activates or gives rise to (+) GDP; HRAS/GTP
PI-4-5-P2 activates or gives rise to (+) IP3; DAG
IP3 activates or gives rise to (+) Ca2+
RAC1-CDC42/GDP activates or gives rise to (+) GDP; RAC1-CDC42/GTP
RAC1-CDC42/GTP promotes (+) actin cytoskeleton reorganization (process)
GDP is released or formed from GTP, Gi family/GNB1/GNG2/GDP
T-DHT/AR is a complex of AR, T-DHT
Gi family/GTP is a complex of T-DHT/AR, T-DHT, GTP, Gi family/GNB1/GNG2/GDP
Gi family/GTP activates or gives rise to (+) Ca2+
Gi family/GTP suppresses (-) cAMP biosynthetic process (process)
ERK1-2 activates or gives rise to (+) ERK1-2-active
MEK1-2 activates or gives rise to (+) MEK1-2-active
T-DHT/AR/PELP1 is a complex of PELP1, T-DHT/AR
SHBG/T-DHT is a complex of G-protein coupled receptor activity, T-DHT, SHBG
SHBG/T-DHT promotes (+) cAMP biosynthetic process (process)
T-DHT/AR/PELP1/Src is a complex of SRC, T-DHT/AR/PELP1
T-DHT/AR/PELP1/Src activates or gives rise to (+) HRAS/GTP
T-DHT/AR/PELP1/Src/PI3K is a complex of PI3K, T-DHT/AR/PELP1/Src
T-DHT/AR/PELP1/Src/PI3K promotes (+) regulation of S phase of mitotic cell cycle (process)
HRAS/GTP activates or gives rise to (+) RAF1
RAF1 activates or gives rise to (+) MEK1-2-active
MEK1-2-active activates or gives rise to (+) ERK1-2-active
potassium channel inhibitor activity activates or gives rise to (+) Ca2+
voltage-gated calcium channel activity activates or gives rise to (+) Ca2+
Ca2+ activates or gives rise to (+) ERK1-2-active
Ca2+ inhibits (-) Ca2+
ERK1-2-active activates or gives rise to (+) CREB1
ERK1-2-active promotes (+) cell proliferation (process)
CREB1 activates transcription of (+) FOS
CREB1 suppresses (-) apoptosis (process)

Genes (15): AKT1, AR, CREB1, FOS, GNB1, GNG2, GNRH1, HRAS, HSPG2, MAPK1, PELP1, PTK2, RAF1, SHBG, SRC

Pathway: Nongenotropic Androgen signaling